Reaction: 2-Propen-1-ol + N,N-Dimethyl-4-nitrosoaniline <-> Acrolein + 4-(Hydroxylamino)-N,N-dimethylaniline (SABIO-RK)

Rhodococcus erythropolis: NDMA-dependent alcohol dehydrogenase (EC 1.1.99.36).
  - 2-Propen-1-ol + N,N-Dimethyl-4-nitrosoaniline => 4-(Hydroxylamino)-N,N-dimethylaniline + Acrolein; rate law Allosteric feedback inhibition; pH 7, 20 °C; Vmax/Km(2-Propen-1-ol) 1800 s^-1 g^-1, concentration(N,N-Dimethyl-4-nitrosoaniline) 2.8e-05 M, Vmax 5e-05 mol s^-1 g^-1, Ki(2-Propen-1-ol) 0.0081 M, concentration(2-Propen-1-ol) 1e-06 to 0.2 M, Km(2-Propen-1-ol) 2.8e-05 M